The effects of SOX4 and HOXC6 on Notch pathway activation and metastasis
The Sex-Determining Region Y-Box 4 and Homeobox C6 Transcriptional Networks in Prostate Cancer Progression . Carlos S. Moreno. Am J Pathol. 2010 Feb;176(2):518-527. PMC2808058, F3

Model of the effects of SOX4 and HOXC6 on Notch pathway activation and metastasis. Genes up-regulated by SOX4 or HOXC6 are shown in red, and repression targets are shown in green. Yellow indicates activation. PSEN1 = presenilin-1; TNC = tenascin C.

Automatic matches of the figure's words to Homo sapiens gene names (unchecked): DKK3, WIF1, SFRP2, SFRP1, PSEN1, BMP7, DLL1, SOX4, TNC, NOTCH1, ADAM10
